Equation: all-trans-beta-carotene + 4 reduced [2Fe-2S]-[ferredoxin] + 2 O2 + 4 H(+) = all-trans-zeaxanthin + 4 oxidized [2Fe-2S]-[ferredoxin] + 2 H2O
Left side:
- all-trans-beta-carotene [β-carotene]: CHEBI:17579; formula C40H56, charge 0; SMILES CC1=C(/C=C/C(C)=C/C=C/C(C)=C/C=C/C=C(C)/C=C/C=C(C)/C=C/C2=C(C)CCCC2(C)C)C(C)(C)CCC1
- 4 x reduced [2Fe-2S]-[ferredoxin]: GENERIC:10001; reactive part [2Fe-2S](1+) (CHEBI:33738)
- 4 x H(+) [hydron]: CHEBI:15378; formula H, charge 1; SMILES [H+]
- 2 x O2 [dioxygen]: CHEBI:15379; formula O2, charge 0; SMILES O=O
Right side:
- all-trans-zeaxanthin [zeaxanthin]: CHEBI:27547; formula C40H56O2, charge 0; SMILES CC1=C(/C=C/C(C)=C/C=C/C(C)=C/C=C/C=C(C)/C=C/C=C(C)/C=C/C2=C(C)C[C@@H](O)CC2(C)C)C(C)(C)C[C@H](O)C1
- 4 x oxidized [2Fe-2S]-[ferredoxin]: GENERIC:10000; reactive part [2Fe-2S](2+) (CHEBI:33737)
- 2 x H2O [water]: CHEBI:15377; formula H2O, charge 0; SMILES O
Reaction SMILES (left to right): CC1=C(/C=C/C(C)=C/C=C/C(C)=C/C=C/C=C(C)/C=C/C=C(C)/C=C/C2=C(C)CCCC2(C)C)C(C)(C)CCC1.S1[Fe]S[Fe+]1.S1[Fe]S[Fe+]1.S1[Fe]S[Fe+]1.S1[Fe]S[Fe+]1.O=O.O=O.[H+].[H+].[H+].[H+]>>CC1=C(/C=C/C(C)=C/C=C/C(C)=C/C=C/C=C(C)/C=C/C=C(C)/C=C/C2=C(C)C[C@@H](O)CC2(C)C)C(C)(C)C[C@H](O)C1.S1[Fe+]S[Fe+]1.S1[Fe+]S[Fe+]1.S1[Fe+]S[Fe+]1.S1[Fe+]S[Fe+]1.[H]O[H].[H]O[H]
Status: approved, chemically balanced.

Enzymes curated in Swiss-Prot (10 proteins, 8 organisms):
- Arabidopsis thaliana (Mouse-ear cress): BETA-OHASE 2 (Q9LTG0; by similarity); BETA-OHASE 1 (Q9SZZ8; experimental; PMID:8798688)
- Capsicum annuum (Capsicum pepper): CA2 (O49814; physiological direction left-to-right; experimental; PMID:9555077); CA1 (O49815; physiological direction left-to-right; experimental; PMID:9555077)
- Gentiana lutea (Yellow gentian): BHY (B3SGL0; by similarity)
- Haematococcus lacustris (Green alga) (Haematococcus pluvialis): CRTZ (Q9SPK6; by similarity)
- Oncidium hybrid cultivar (Orchid): BHY (C3VEQ1; by similarity)
- Pantoea ananas (Erwinia uredovora): crtZ (P21688; by similarity)
- Paracoccus sp. (strain N81106 / MBIC 01143) (Agrobacterium aurantiacum): crtZ (P54973; by similarity)
- Paracoccus sp. (strain PC1) (Alcaligenes sp. (strain PC1)): crtZ (Q44262; by similarity)

Literature: PMID:16614859, PMID:9555077, PMID:10524195, PMID:12591618, PMID:8798688, PMID:9045623, PMID:9523693

Enzyme classification: EC 1.14.15.24, beta-carotene 3-hydroxylase
Gene Ontology function: GO:0010291 beta-carotene 3-hydroxylase activity
Cross-references: MetaCyc RXN1F-152; KEGG R09747
Comment: Multi-step reaction: RHEA:30323 and RHEA:30327
Rhea entry RHEA:30331.
